References for The Shaker-like Peptide Inhibitor, Kappa-actitoxin-Ate1a (Ate1a) Family (TC 8.B.31)

Madio, B., S. Peigneur, Y.K.Y. Chin, B.R. Hamilton, S.T. Henriques, J.J. Smith, B. Cristofori-Armstrong, Z. Dekan, B.A. Boughton, P.F. Alewood, J. Tytgat, G.F. King, and E.A.B. Undheim. (2018). PHAB toxins: a unique family of predatory sea anemone toxins evolving via intra-gene concerted evolution defines a new peptide fold. Cell Mol Life Sci 75: 4511-4524.